# SCF-FBW7
Type: complex
Organism: Homo sapiens
Identifier: SIGNOR-C135
Members: SKP1, CUL1, FBXW7

Targets:
- SCF-FBW7 (complex) destabilizes DEK by polyubiquitination. PMID 21282377
- SCF-FBW7 (complex) destabilizes GFI1 by polyubiquitination. PMID 31289136
- SCF-FBW7 (complex) destabilizes PDCD1 by polyubiquitination at Lys233. PMID 36104103
- SCF-FBW7 (complex) destabilizes SHOC2 by polyubiquitination. PMID 30865892
- SCF-FBW7 (complex) destabilizes SMARCA4 by polyubiquitination. PMID 30177679
- SCF-FBW7 (complex) destabilizes TOP2A by polyubiquitination. PMID 21254166
- SCF-FBW7 (complex) up-regulates the activity of XRCC4 by ubiquitination at Lys296. PMID 26774286
- SCF-FBW7 (complex) destabilizes BIRC2 by ubiquitination. PMID 16510124
- SCF-FBW7 (complex) destabilizes BLM by ubiquitination. PMID 26028025
- SCF-FBW7 (complex) destabilizes DLGAP5 by ubiquitination. PMID 15145941
- SCF-FBW7 (complex) destabilizes FOXM1 by ubiquitination. PMID 26912724
- SCF-FBW7 (complex) destabilizes GATA2 by ubiquitination. PMID 25670854
- SCF-FBW7 (complex) destabilizes MED13 by ubiquitination; target in CKM complex. PMID 23322298
- SCF-FBW7 (complex) destabilizes MED13L by ubiquitination. PMID 23322298
- SCF-FBW7 (complex) down-regulates the quantity of MYC by ubiquitination. PMID 20852628
- SCF-FBW7 (complex) destabilizes NCOA3 by ubiquitination. PMID 17574025
- SCF-FBW7 (complex) destabilizes STAT2 by ubiquitination. PMID 31843895